EBV EBNA3C to intrinsic apoptotic pathway
KEGG network element N00262, Homo sapiens
Type: Pathogen

Definition:
EBNA3C -| BCL2L11

Steps:
1. EBNA3C (EBNA6) inhibits BCL2L11.

Perturbants:
* K19458 (EBNA3C)  EBNA6; EBV nuclear antigen 6

Genes:
* BCL2L11; BCL2 like 11 (GeneID 10018)

Network maps:
* Apoptosis (nt06524)
* Epstein-Barr virus (EBV) (nt06165)

Pathways:
* Epstein-Barr virus infection (hsa05169)

Diseases:
* Burkitt lymphoma (H00008)
* Hodgkin lymphoma (H00007)
* Nasopharyngeal cancer (H00054)

References:
* Spender LC and Inman GJ. Inhibition of germinal centre apoptotic programmes by epstein-barr virus. Adv Hematol 2011:829525 (2011) doi:10.1155/2011/829525
* Fu Q et al. Epstein-Barr virus interactions with the Bcl-2 protein family and apoptosis in human tumor cells. J Zhejiang Univ Sci B 14:8-24 (2013) doi:10.1631/jzus.B1200189
